Ortholog: Marseillevirus homing endonuclease
KEGG ortholog K27520

[Functional classification]
- KEGG Orthology (KO) > Not Included in Pathway or Brite > Unclassified: genetic information processing > Viral proteins
